Caption: GAP: glyceraldehyde-3-phosphate; FBP: fructose 1,6-bisphosphate; DHAP: dihydroxyacetone phosphate; KDPG: 2-keto-3-dehydro-6-phosphogluconate; G6P: glucose 6-phosphate; F6P: fructose 6-phosphate; FBP: fructose 1,6-bisphosphate; E4P: erythrose 4-phosphate; X5P: xylulose 5-phosphate; GAP: glyceraldehyde-3-phosphate; Ru5P: ribulose 5-phosphate; S7P: sedoheptulose 7-phosphate; R5P: ribose 5-phosphate; RuBP: ribulose 1,5-bisphosphate; BPG: 1,3-Bisphospho-glycerate; 3PG: 3-phosphoglycerate; 2PG: 2-phosphoglycerate; PEP: phosphoenolpyruvate.
Paper: Metabolic profiles of prokaryotic and eukaryotic communities in deep-sea sponge Neamphius huxleyi indicated by metagenomics. Zhi-Yong Li, et al. Sci Rep. 2014;4:3895. PMC5379212, F5
Pathway figure: Metabolic profiles of prokaryotic and eukaryotic communities in deep-sea sponge Neamphius huxleyi indicated by metagenomics
